# pyruvate, phosphate dikinase
EC 2.7.9.1
Class: Transferases > Transferring phosphorus-containing groups > Phosphotransferases with paired acceptors
Systematic name: ATP:pyruvate, phosphate phosphotransferase
Also called: pyruvate, orthophosphate dikinase; pyruvate-phosphate dikinase (phosphorylating); pyruvate, phosphate dikinase; pyruvate-inorganic phosphate dikinase; pyruvate-phosphate dikinase; pyruvate-phosphate ligase; pyruvic-phosphate dikinase; pyruvic-phosphate ligase; pyruvate, Pi dikinase; PPDK

Reaction
- ATP + pyruvate + phosphate = AMP + phosphoenolpyruvate + diphosphate

Reactions in KEGG
- ATP + Pyruvate + Orthophosphate <=> AMP + Phosphoenolpyruvate + Diphosphate (R00206)

Substrates
- ATP; pyruvate; phosphate

Products
- AMP; phosphoenolpyruvate; diphosphate

Pathways
- Glycolysis / Gluconeogenesis (map00010)
- Pyruvate metabolism (map00620)
- Carbon fixation in photosynthetic organisms (map00710)
- Carbon fixation pathways in prokaryotes (map00720)
- Metabolic pathways (map01100)
- Biosynthesis of secondary metabolites (map01110)
- Microbial metabolism in diverse environments (map01120)

Orthologs
- pyruvate, orthophosphate dikinase (ppdK, K01006): Arabidopsis PPDK

History
- EC 2.7.9.1 created 1972

References
- Hatch MD and Slack CR. A new enzyme for the interconversion of pyruvate and phosphopyruvate and its role in the C4 dicarboxylic acid pathway of photosynthesis. Biochem J 106:141-6 (1968) PMID:4305612
- Reeves RE. A new enzyme with the glycolytic function of pyruvate kinase. J Biol Chem 243:3202-4 (1968) PMID:4297474
- Reeves RE. Pyruvate,phosphate dikinase from Bacteroides symbiosus. Biochem J 125:531-9 (1971) PMID:5144757
- Reeves RE et al. The pyruvate-phosphate dikinase reaction. The fate of phosphate and the equilibrium. J Biol Chem 243:5486-91 (1968) PMID:4302788
